Depletion, energy reserves leads to Increase, predation
Key event relationship 1185, AOP-Wiki
Upstream event: Depletion, energy reserves
Downstream event: Increase, predation

Part of:
- 5-hydroxytryptamine transporter (5-HTT; SERT) inhibition leading to population decline (AOP 97)